gentisate 5-O-β-D-xylopyranoside biosynthesis

Organisms with evidence: Solanum lycopersicum
Source: MetaCyc

Reactions in order:
1. gentisate + UDP-α-D-xylose => gentisate 5-O-β-D-xylopyranoside + UDP + H+ (EC 2.4.1.-; RXN18C3-51)
   enzyme: gentisate 5-O-β-D-xylosyltransferase [Solanum lycopersicum], encoded by gtsatom (Q5CAZ5); activated by gentisate, salicylate

Genes (1): gtsatom

Identifier: PWY18C3-20
Synonyms: gentisate 5-O-β-D-xylopyranoside biosynthesis
Pathway class: Benzenoids Biosynthesis
Expected taxonomic range: Solanaceae
Expected taxonomic range: Solanaceae
